Causal activity model. Organism: Mus musculus.

1. activity of Megf8 [mutant phenotype: PMID 32203821]
   is causally upstream of or within left/right pattern formation [mutant phenotype: PMID 32203821]

2. activity of Megf8 [mutant phenotype: PMID 32203821]
   is causally upstream of or within heart development [mutant phenotype: PMID 32203821]

3. activity of Megf8 [mutant phenotype: PMID 32203821]
   is causally upstream of or within pharyngeal arch artery morphogenesis [mutant phenotype: PMID 32203821]

4. activity of Megf8 [mutant phenotype: PMID 32203821]
   is causally upstream of or within embryonic brain development [mutant phenotype: PMID 32203821]

5. activity of Megf8 [mutant phenotype: PMID 32203821]
   is causally upstream of or within embryonic digit morphogenesis [mutant phenotype: PMID 32203821]

Gene products: Megf8

Model: Megf8 mouse PMID:32203821